MNXR118447: reaction in the MetaNetX namespace

Reaction: phytochromobilin (MNXM1100865) = 2 H(+) (MNXM1) + (3Z)-phytochromobilin (MNXM733867)
Mass and charge balanced.
EC numbers: 5.2.1

The same reaction in each source database:
- MetaCyc RXN-13968: (3Z)-phytochromobilin => (3E)-phytochromobilin
- ModelSEED rxn47629: (3Z)-Phytochromobilin = (3E)-phytochromobilin
